Reaction: Chondroitin sulfate D (GlcNAc6S-GlcA2S), degradation product 1 (MNXM10948) + sulfate (MNXM58) = Chondroitin sulfate D (GlcNAc6S-GlcA2S), free chain (MNXM8409) + H2O (WATER)
Not balanced or not checked.
Compounds:
- Chondroitin sulfate D (GlcNAc6S-GlcA2S), degradation product 1 (MNXM10948; biggM:cs_d_deg1)
- sulfate (MNXM58; chebi:16189), O4S, charge -2, SMILES O=S(=O)([O-])[O-]
- Chondroitin sulfate D (GlcNAc6S-GlcA2S), free chain (MNXM8409; biggM:cs_d)
- H2O (WATER; mnx:WATER), H2O, charge 0, SMILES [H]O[H]

The same reaction in each source database:
- BiGG: Chondroitin sulfate D (GlcNAc6S-GlcA2S), degradation product 1 + H+ + Sulfate = Chondroitin sulfate D (GlcNAc6S-GlcA2S), free chain + H2O H2O

Names: N-acetylgalactosamine-6-sulfatase, lysosomal

Source identifiers: BiGG S6TASE6ly
MetaNetX MNXR104231
